Text mining of the figure suggests these Homo sapiens genes: HMOX1, GABPA, NFE2L2, NKRF, NFATC1, NFKB1, RELA, SYT1, GORASP1, WNK1, FOS, MMP9, CTSK, TNFRSF11A, TNFSF11

Caption: Garcinone C Attenuates RANKL-Induced Osteoclast Differentiation and Oxidative Stress by Activating Nrf2/HO-1 and Inhibiting the NF-kB Signaling Pathway
Paper: Garcinone C attenuates RANKL-induced osteoclast differentiation and oxidative stress by activating Nrf2/HO-1 and inhibiting the NF-kB signaling pathway. Hongyun Ji, et al. Heliyon. 2024 Feb 15;10(3). PMC10850749, S1
Pathway figure: Garcinone C attenuates RANKL-induced osteoclast differentiation and oxidative stress by activating Nrf2/HO-1 and inhibiting the NF-kB signaling pathway
